Organism: Pseudomonas aeruginosa PAO1
Source: PAMDB

Proteins
N-(5'phosphoribosyl)anthranilate (PRA) isomerase (trpF, PA3113); anthranilate synthase component II phenazine biosynthesis protein PhnB (phnB, PA1002); anthranilate synthase component I phenazine biosynthesis protein PhnA (phnA, PA1001); Tryptophan synthase beta chain (trpB, PA0036); Para-aminobenzoate synthase glutamine amidotransferase component II (pabA, PA0649); Tryptophan biosynthesis protein trpCF (trpC, PA0651); Tryptophan synthase alpha chain (trpA, PA0035); Anthranilate synthase component II (trpD, PA0650); Anthranilate synthase component 1 (trpE, PA0609)

Metabolites
Hydrogen ion; Water; diphosphate; Carbon dioxide; Indole; pyruvate; L-Serine; anthranilate; L-glutamate; L-Glutamine; D-glyceraldehyde 3-phosphate; L-Tryptophan; chorismate; 5-phospho-α-D-ribose 1-diphosphate; N-(5-phosphoribosyl)-anthranilate; 1-(o-carboxyphenylamino)-1'-deoxyribulose 5'-phosphate; (1S,2R)-1-C-(indol-3-yl)glycerol 3-phosphate

Reactions of these enzymes among the pathway's metabolites
1. N-(5-phosphoribosyl)-anthranilate => 1-(o-carboxyphenylamino)-1'-deoxyribulose 5'-phosphate; enzyme: Tryptophan biosynthesis protein trpCF (trpC)
2. 1-(o-carboxyphenylamino)-1'-deoxyribulose 5'-phosphate + Hydrogen ion => Water + Carbon dioxide; enzyme: Tryptophan biosynthesis protein trpCF (trpC)
3. 1-(o-carboxyphenylamino)-1'-deoxyribulose 5'-phosphate + Hydrogen ion => Water + Carbon dioxide + (1S,2R)-1-C-(indol-3-yl)glycerol 3-phosphate; enzyme: Tryptophan biosynthesis protein trpCF (trpC)
4. (1S,2R)-1-C-(indol-3-yl)glycerol 3-phosphate => D-Glyceraldehyde 3-phosphate + Indole; enzyme: Tryptophan synthase alpha chain (trpA)

Pathway: L-tryptophan biosynthesis (TRPSYN-PWY)